RNF113A (ring finger protein 113A)
Signalling relations curated in SPIKE. Organism: Homo sapiens.

- Interacts with: ZNF277 (IP) [PMID 16713569]